A human disease entry

Genes
HLCS (holocarboxylase synthetase)

Pathways
Biotin metabolism (hsa00780)

This disease is Holocarboxylase synthetase deficiency.
KEGG disease H00180
Also called: Multiple carboxylase deficiency
Category: Inherited metabolic disorder

Holocarboxylase synthetase (HLCS) deficiency is an autosomal recessive disorder of biotin metabolism that results from holocarboxylase synthetase activity disruption. HLCS deficiency is also called multiple carboxylase deficiency, because deficient HLCS activity results in reduced activity of multiple carboxylases. In humans, four carboxylases are known to be biotinylated by HLCS. They are pyruvate carboxylase, propionyl-CoA carboxylase, methylcrotonyl-CoA carboxylase, and acetyl-CoA carboxylase. Symptoms of HLCS deficiency include metabolic acidosis, a characteristic organic aciduria, lethargy, hypotonia, convulsions, and dermatitis.

Classification
Human diseases in ICD-11 classification > 05 Endocrine, nutritional or metabolic diseases > Metabolic disorders > Inborn errors of metabolism > 5C50  Inborn errors of amino acid or other organic acid metabolism

Cross-references
ICD-11: 5C50.E0
MeSH: D028922
OMIM: 253270

References
Suzuki Y et al. Mutations in the holocarboxylase synthetase gene HLCS. Hum Mutat 26:285-90 (2005) doi:10.1002/humu.20204
Pacheco-Alvarez D et al. Biotin in metabolism and its relationship to human disease. Arch Med Res 33:439-47 (2002) doi:10.1016/S0188-4409(02)00399-5
